Organism: Homo sapiens

Regulation collected from pathway and interaction resources:
1. MYC (Myc proto-oncogene protein) activates [this gene product] [SPIKE; PMID 17093053]
2. SP1 (Transcription factor Sp1) induces transcription of [this gene product] [ExTRI, NTNU.Curated; PMID 23018034]
3. Binding partners, no direction known: CEP126 [HPRD, SPIKE; PMID 16169070, 17145710]; NPM2 [HINT, IntAct; PMID 33961781, 25416956, 31515488]

Intercellular roles and location: intracellular

Target: NPM3
Identifier: O75607
Protein name: Nucleoplasmin-3